Protein beta-D-galactosyl-L-hydroxylysine (cpd12570) in ModelSEED biochemistry

formula C13H24N3O8R2, charge 1, mass 351.0; SMILES *NC(=O)[C@H](CC[C@H](C[NH3+])O[C@@H]1O[C@H](CO)[C@H](O)[C@H](O)[C@H]1O)NC(*)=O

KEGG C04542

Formed in:
- H2O + Protein alpha-D-glucosyl-1,2-beta-D-galactosyl-L-hydroxylysine <=> D-Glucose + Protein beta-D-galactosyl-L-hydroxylysine (rxn06713, EC 3.2.1.107)
- H2O + Protein alpha-D-glucosyl-1,2-beta-D-galactosyl-L-hydroxylysine <=> beta-D-Glucose + Protein beta-D-galactosyl-L-hydroxylysine (rxn15473, EC 3.2.1.107)
- H2O + Protein alpha-D-glucosyl-1,2-beta-D-galactosyl-L-hydroxylysine <=> Protein beta-D-galactosyl-L-hydroxylysine + alpha-D-Glucose (rxn15474, EC 3.2.1.107)